Pathway figure: Coronavirus Infection and Cholesterol Metabolism
Paper: Coronavirus Infection and Cholesterol Metabolism. Jun Dai, et al. Front Immunol. 2022;13:791267. PMC9069556, F2
Automatic matches of the figure's words to Homo sapiens gene names (unchecked): DHCR7, DHCR24, EBP, CH25H, ACE2, TG
Automatic matches of the figure's words to Mus musculus gene names (unchecked): Dhcr7, Dhcr24, Ebp, Ch25h, Ace2, Tg, fa

Caption: Overview of mevalonate pathway and coronavirus infection. (A) Cholesterol metabolizing enzymes and metabolites act against viral infectivity. Red type represents cholesterol metabolizing enzymes or corresponding natural products which may be used as drug targets or directly to exert antiviral effects. (a) HMG-CoA reductase regulates cholesterol biosynthesis and is targeted by statins. (b, c, d) The sterol metabolic network participates in interferon (IFN) antiviral responses. (e, f) SARS-CoV-2 propagation in cultured cells is inhibited by various cholesterol molecules and semi-synthetic oxysterols. The detailed steps of the cholesterol synthesis pathway can be found in (–). (B) Cholesterol metabolism reprogramming and antiviral responses after viral infection. (a) Cholesterol promotes pathological syncytial formation during SARS-COV-2 infection. (b) Serum TC, TG, and non-esterified polyunsaturated fatty acid levels are remodeled in COVID-19 patients. (c, d) SARS-CoV-2 infection increases glucose entry into the TCA cycle via increased pyruvate carboxylase expression and reduced oxidative glutamine metabolism, while maintaining reductive carboxylation. (f) SREBP-dependent lipidomic reprogramming is a broad-spectrum antiviral target, AM580 strongly inhibits coronavirus replication by interacting with SREBP-2. (e, h, g, i, j) COVID-19-activated SREBP-2 disturbs cholesterol biosynthesis, leading to a cytokine storm. Importantly, SREBP-2 activity is regulated by crosstalk between cholesterol consumption and NF-κB expression via several inflammatory response processes induced by SARS-CoV-2 infection. Red arrows represent upregulation and blue arrows represent downregulation. Acetyl-CoA, Acetyl-Coenzyme A; HMG-CoA, 3-hydroxy-3-methylglutaryl-coenzyme A; EBP, Δ(7)-isomerase; DHCR24, 3-β-hydroxysteroid-Δ-24-reductase; SC5DL, Sterol C5-desaturase; DHCR7, 7-dehydrocholesterol reductase; CH25H, cholesterol-25-hydroxylase; 25HC, 25-hydroxycholesterol; 27HC, 27-hydroxycholesterol; IFNβ, Interferon-β; TC, Total cholesterol; HDL-C, High-density lipoprotein cholesterol; LDL-C, low-density lipoprotein cholesterol; TG, Triglyceride; ATP, Adenosine triphosphate; SREBP-2, Sterol regulatory element-binding protein 2; AM580, a selective RARα agonist; HMGCR, 3-Hydroxy-3-Methylglutaryl Coenzyme A Reductase; NF-κB, Nuclear transcription factor-κB.
